Organism: Homo sapiens
Assembly: Heterohexamer

Components:
KLHL41 (Kelch-like protein 41, UniProt O60662), 2 copies
RBX1 (E3 ubiquitin-protein ligase RBX1, UniProt P62877), 2 copies
CUL3 (Cullin-3, UniProt Q13618), 2 copies

Disease: An autosomal recessive form of nemaline myopathy. Nemaline myopathies are muscular disorders characterized by muscle weakness of varying severity and onset, and abnormal thread-like or rod-shaped structures in muscle fibers on histologic examination. NEM9 phenotype is highly variable, ranging from death in infancy due to lack of antigravity movements, to slowly progressive distal muscle weakness with preserved ambulation later in childhood [MONDO:0014326].
EC: 2.3.2.32
Reactome: R-HSA-976101
Evidence: biological system reconstruction evidence based on inference from background scientific knowledge used in manual assertion (ECO:0005547)
References: PMID 30986853, PMID 24959344, PMID 29249570, PMID 25940086

Complex: CRL3 E3 ubiquitin ligase complex, KLHL41 variant
Complex Portal accession: CPX-8262
Also called: BCR E3 ubiquitin ligase complex, KLHL41 variant; CRL3-KLHL41 complex

E3 ubiquitin ligase which catalyzes the transfer of ubiquitin from an E2 enzyme to a substrate bound to a substrate receptor by promoting the formation of an isopeptide bond between the Ub carboxy-terminus and specific lysine side chains on the substrate. CRL3-KLHL41 target proteins include the thin filament chaperone, NRAP (Q86VF7) which regulates the dynamics of myofibril formation.

Properties: The cullin protein (CUL3) acts as an assembly factor that provides a scaffold for assembly of a RING box-domain protein (RBX1) and a BTB (Bric-a-brac, Tramtrack, and Broad) domain-containing proteins as substrate receptor. The BTB adaptor domain dimerizes and recruits two CUL3 subunits into the CRL3 complex via an 8 amino acid N-terminal extension sequence of CUL3 which enables binding to the 3-box, a two-helix extension of the BTB domain, in a hydrophobic groove centrally located between the BTB and BACK domains of the adaptor. The BTB-containing proteins typically host a second protein-protein interaction domain, so that a single subunit functions as both adaptor and substrate-recognition module.

Gene Ontology: Cul3-RING ubiquitin ligase complex (GO:0031463); proteasome-mediated ubiquitin-dependent protein catabolic process (GO:0043161); ubiquitin protein ligase activity (GO:0061630); ubiquitin binding (GO:0043130)